MNXR123087: (2E,6E)-farnesyl diphosphate di-trans,poly-cis-polyprenyl diphosphate synthase

Reaction: di-trans, poly-cis-polyprenyl diphosphate (C80) (MNXM11350) + 13 diphosphate (MNXM11) = (2E,6E)-farnesyl diphosphate (MNXM1363833) + 13 isopentenyl diphosphate (MNXM83)
Mass and charge balanced.
Compounds:
- di-trans, poly-cis-polyprenyl diphosphate (C80) (MNXM11350; metacycM:CPD-10712), C80H129O7P2, charge -3, SMILES CC(C)=CCC/C(C)=C/CC/C(C)=C/CC/C(C)=C\CC/C(C)=C\CC/C(C)=C\CC/C(C)=C\CC/C(C)=C\CC/C(C)=C\CC/C(C)=C\CC/C(C)=C\CC/C(C)=C\CC/C(C)=C\CC/C(C)=C\CC/C(C)=C\CC/C(C)=C\COP(=O)([O-])OP(=O)([O-])[O-]
- diphosphate (MNXM11; chebi:33019), HO7P2, charge -3, SMILES [H]OP(=O)([O-])OP(=O)([O-])[O-]
- (2E,6E)-farnesyl diphosphate (MNXM1363833; chebi:175763), C15H25O7P2, charge -3, SMILES CC(C)=CCC/C(C)=C/CC/C(C)=C/COP(=O)([O-])OP(=O)([O-])[O-]
- isopentenyl diphosphate (MNXM83; chebi:128769), C5H9O7P2, charge -3, SMILES C=C(C)CCOP(=O)([O-])OP(=O)([O-])[O-]
EC numbers: 2.5.1.87 (ditrans,polycis-polyprenyl diphosphate synthase [(2E,6E)-farnesyl diphosphate specific])

The same reaction in each source database:
- MetaCyc RXN-9969 ((2E,6E)-farnesyl diphosphate di-trans,poly-cis-polyprenyl diphosphate synthase): (2E,6E)-farnesyl diphosphate + 13 3-methylbut-3-en-1-yl diphosphate => di-trans, poly-cis-polyprenyl diphosphate (C80) + 13 diphosphate
- ModelSEED rxn25952 (RER2; (2E,6E)-farnesyl diphosphate di-trans,poly-cis-polyprenyl diphosphate synthase; RXN-9969.c; Rer2p Z-prenyltransferase; Srt1p; Srt2p Z-prenyltransferase; dehydrodolichyl diphosphate synthase 1; di-trans,poly-cis-polyprenyl diphosphate synthase [(2E,6E)-farnesyl diphosphate specific]): 13 Isopentenyldiphosphate + Farnesyldiphosphate = 13 PPi + 13 H+ + di-trans, poly-cis-polyprenyl diphosphate (C80)
